Pathway figure: MnTnHex-2-PyP5+, Coupled to Radiation, Suppresses Metastasis of 4T1 and MDA-MB-231 Breast Cancer via AKT/Snail/EMT Pathways
Paper: MnTnHex-2-PyP5+, Coupled to Radiation, Suppresses Metastasis of 4T1 and MDA-MB-231 Breast Cancer via AKT/Snail/EMT Pathways. Sung-Won Shin, et al. Antioxidants (Basel). 2021 Nov;10(11):1769. PMC8615021, F8
Automatic matches of the figure's words to Homo sapiens gene names (unchecked): AKT1, AKT2, AKT3, PIK3CA, PIK3CB, PIK3CD, PIK3CG, PIK3R3, PIK3R4, PIK3R5, PIK3R6, PIK3R1, PIK3R2, SNAI1, ITK, SLC22A3, NFKB1, GABPA, NFE2L2, HMOX1

Caption: Schematic illustration of the proposed mechanism for the anti-metastatic effect of MnHex in breast cancer models. Our study reveals that MnHex inhibits RT-induced EMT via blocking AKT/GSK3β/Snail pathway, thereby exerting an anti-metastasis effect in mouse models. RT-induced ROS activate AKT, which phosphorylates GSK3β. Inactivation of GSK3β blocks degradation of Snail, inducing EMT. MnHex reverses these phenomena, which may diminish metastatic potential of RT-treated cancerous cells. While not investigated here, the reported data show that Snail is under the control of NF-кB signaling the latter reported to be inactivated by MnHex. MnHex, MnTnHex-2-PyP5+; RT, radiation therapy; ROS, reactive oxygen species; PI3K, phosphoinositide 3-kinase; GSK3β, glycogen synthase kinase 3 beta; EMT, epithelial-mesenchymal transition. P means a phosphorylated form of the protein. Red and green arrows indicate radiation- and MnHex-induced signaling, respectively.
